Panitumumab Action Pathway (SMP0000475, PW000254)

Organism: Homo sapiens
Category: Metabolite Pathway / Drug Action

Description:
Panitumumab is an anti-EGFR drug used in the treatment of some cancers. EGFR is linked multiple signalling pathways involved in tumour growth and angiogenesis such as the Ras/Raf pathway and the PI3K/Akt pathways. These pathways ultimately lead to the activation of transcription factors such as Jun, Fos, and Myc, as well as cyclin D1, which stimulates cell growth and mitosis. Uncontrolled cell growth and mitosis leads to cancer. Panitumumab acts as an anticancer drug by binding to the extracellular domain of the EGFR and preventing its activation by epidermal growth factor. This in turn inhibits downstream signalling and prevents tumour growth.

Proteins:
Panitumumab; Epidermal growth factor receptor (EGFR, P00533)

Regulation:
Inhibition (-): Panitumumab [Extracellular Space]; Epidermal growth factor receptor (EGFR) [Cell Membrane]; Panitumumab Inhibition of Epidermal growth factor receptor

Linked pathways:
Panitumumab Inhibition of Epidermal growth factor receptor

References:
PMID 20127143, PMID 20130423, PMID 9103388, PMID 11161793, PMID 3138233